# 4-carboxy-3-alkylbut-2-enoyl-[acyl-carrier protein] carboxy-lyase
KEGG reaction R13225

## Equation
4-Carboxy-3-alkylbut-2-enoyl-[acyl-carrier protein] <=> 3-Alkylbut-2-enoyl-[acyl-carrier protein] + CO2

## Compounds
  CO2 (C00011, CO2)
  4-Carboxy-3-alkylbut-2-enoyl-[acyl-carrier protein] (C22835, C5H4O3SR2)
  3-Alkylbut-2-enoyl-[acyl-carrier protein] (C22836, C4H4OSR2)

## Enzymes
  4-carboxy-3-alkylbut-2-enoyl-[acp] decarboxylase (EC 4.1.1.125)

## Cross-references
  RHEA: 78994
